SLC1A1 (Homo sapiens): relations recorded in PathBank
These relations were computed from reaction records, so a cited paper may support only one of the underlying steps.

SLC1A1 catalyses a step that follows the step catalysed by ATP1B4 [PMID 8833915, 9159180, 10456317, 14530974]; SLC28A1; SLC28A2; SLC28A3; SLC29A1.
SLC1A1 catalyses a step that precedes the step catalysed by SLC28A2; SLC28A3; SLC29A1.